Protein: Eco
Species: Escherichia coli K-12 MG1655
Database: Gene Ontology annotations (EcoCyc)
Regulator gene: EG10255-MONOMER

Repressed targets (3):
- O00187: target of serine-type endopeptidase inhibitor activity, direct assay, PMID 35483450
- P48740-1: target of serine-type endopeptidase inhibitor activity, direct assay, PMID 35483450
- P48740-2: target of serine-type endopeptidase inhibitor activity, direct assay, PMID 35483450
